Relations of Homo sapiens KCNE1 in PathBank, through Pathway Commons
The pairs below are inferred automatically from reactions and complexes. Any citations are for those, not for the pair itself.

KCNE1 catalyses a step that follows the step catalysed by SLC12A1 [PMID 7629105, 8640224, 9023774, 9230439, 9452476, 9831708 and 53 more].
KCNE1 catalyses a step that precedes the step catalysed by SLC12A1 [PMID 7629105, 8640224, 9023774, 9230439, 9355073, 9452476 and 55 more].